Organism: Mus musculus
Source: CORUM 5.0

Subunits:
Cldn11
Itgb1
Tspan3

Complex: OAP-1-OSP/claudin-11-ITGB1 complex